SLC1A3
Organism: Homo sapiens

Complexes listed under this subunit:
- SLC1A3 x3 [PDB; PDB:7npw]
- Glutamate_byGLS_and_SLC1A3: GLS, SLC1A3 [CellChatDB, CellPhoneDB]